MNXR158076: (3R)-3-Hydroxybutanoyl-[acyl-carrier-protein] hydro-lyase

Reaction: But 2 enoyl acyl carrier protein (MNXM1091688) + H2O (WATER) = 3R 3 Hydroxybutanoyl acyl carrier protein (MNXM1091760)
Not balanced or not checked.
Compounds:
- But 2 enoyl acyl carrier protein (MNXM1091688; biggM:2beACP)
- H2O (WATER; mnx:WATER), H2O, charge 0, SMILES [H]O[H]
- 3R 3 Hydroxybutanoyl acyl carrier protein (MNXM1091760; biggM:3hbACP)

The same reaction in each source database:
- BiGG HBUHL1m ((3R)-3-Hydroxybutanoyl-[acyl-carrier-protein] hydro-lyase): H2O H2O + But 2 enoyl acyl carrier protein C4H5OX = 3R  3 Hydroxybutanoyl acyl carrier protein C4H7O2X
